a holo [AntD polyketide synthase] (cpd48596) in ModelSEED biochemistry

formula C14H26N3O8PR2S, charge 0; SMILES *[NH2+][C@@H](COP(=O)([O-])OCC(C)(C)[C@@H](O)C(=O)NCCC(=O)NCCS)C(*)=O

MetaCyc AntD-PKS

Formed in:
- antimycin intermediate 4-[AntD polyketide synthase] <=> a C8-hydroxy antimycin + a holo [AntD polyketide synthase] (rxn57745)
Consumed in:
- H+ + a 2-carboxy-CoA + a holo [AntD polyketide synthase] + antimycin intermediate 2-[AntC non-ribosomal peptide synthase] <=> CoA + CO2 + an [AntC non-ribosomal peptide synthase] + antimycin intermediate 3-[AntD polyketide synthase] (rxn58080)